Mycothiol (cpd04105) in ModelSEED biochemistry

formula C17H30N2O12S, charge 0, mass 486.0; SMILES CC(=O)N[C@@H](CS)C(=O)N[C@H]1[C@@H](O[C@@H]2[C@H](O)[C@H](O)[C@@H](O)[C@H](O)[C@H]2O)O[C@H](CO)[C@@H](O)[C@@H]1O; InChIKey MQBCDKMPXVYCGO-FQBKTPCVSA-N

Synonyms: (1S,2R,3R,4S,5S,6R)-2,3,4,5,6-pentahydroxycyclohexyl 2-[(N-acetyl-L-cysteinyl)amino]-2-deoxy-alpha-D-glucopyranoside; 1-D-myo-inositol-2-(N-acetyl-L-cysteinyl)amino-2-deoxy-alpha-D-glucopyranoside; 1-D-myo-inosityl-2-(N-acetylcysteinyl)amido-2-deoxy-alpha-D-glucopyranoside; 1-O-(2'-[N-acetyl-L-cysteinyl]amido-2'-deoxy-alpha-D-glucopyranosyl)-D-myo-inositol; 1-O-(2-[N-acetyl-L-cysteinyl]amido-2-deoxy-alpha-D-glucopyranosyl)-D-myo-inositol; 1-O-[2-(N(2)-acetyl-L-cysteinamido)-2-deoxy-alpha-D-glucopyranosyl]-1D-myo-inositol; 1-O-[2-(N-acetyl-L-cysteinamido)-2-deoxy-alpha-D-glucopyranosyl]-D-myo-inositol; 1-O-[2-(N2-acetyl-L-cysteinamido)-2-deoxy-alpha-D-glucopyranosyl]-1D-myo-inositol

KEGG C06717, G11174; MetaCyc CPD1G-2; ChEBI 16768

Formed in:
- Acetyl-CoA + 1-O-[2-(L-Cysteinamido)-2-deoxy-alpha-D-glucopyranosyl]-1D-myo-inositol <=> CoA + H+ + Mycothiol (rxn16464, EC 2.3.1.189)
- H2O + S-Formylmycothiol => Formate + H+ + Mycothiol (rxn26555)
- H2O + NAD + S-(Hydroxymethyl)mycothiol <=> NADH + Formate + 2 H+ + Mycothiol (rxn40140)
Consumed in:
- NAD + Formaldehyde + Mycothiol <=> NADH + H+ + S-Formylmycothiol (rxn03618, EC 1.2.1.-, 1.2.1.66)
- NAD + 2 Mycothiol <=> NADH + H+ + Mycothione (rxn03981, EC 1.8.1.15)
- NADP + 2 Mycothiol <=> NADPH + H+ + Mycothione (rxn03982, EC 1.8.1.15)
- 2 Mycothiol + NAD-P-OR-NOP <=> H+ + Mycothione + NADH-P-OR-NOP (rxn17268, EC 1.8.1.15)
- H+ + Arsenate + Mycothiol => H2O + arseno-mycothiol (rxn21471, EC 2.8.4.2)
- Mycothiol + Mycothiol-mycoredoxin-mixed-disulfides <=> Mycothione + Mycoredoxins (rxn21472)
- Formaldehyde + Mycothiol => S-(Hydroxymethyl)mycothiol (rxn24178)
- Mycothiol + mBBr <=> H+ + HBr + MSmB (rxn26531)
- H2O2 + 2 Mycothiol => 2 H2O + Mycothione (rxn26683)
- Mycothiol + Mycothiol-mycoredoxin-mixed-disulfides <=> Mycothione + L-Cysteine-Desulfurases (rxn45572)
- Mycothiol + ergothioneyl-N-demethyllincomycin <=> Ergothioneine + 1-(mycothiol-S-yl)-N-demethyllincomycin (rxn57162)